MNXR182864: sn-glycerol 3-phosphate:quinone oxidoreductase

Reaction: a quinol + dihydroxyacetone phosphate = C15602 + sn-glycerol 3-phosphate
Not balanced or not checked.
Compounds:
- a quinol (MNXM4100; metacycM:Reduced-Quinones), C6H2O2*4, charge 0, SMILES [*]C1=C([*])C(O)=C([*])C([*])=C1O
- dihydroxyacetone phosphate (MNXM77; chebi:57642), C3H5O6P, charge -2, SMILES O=C(CO)COP(=O)([O-])[O-]
- C15602 (MNXM496895; seedM:cpd19168)
- sn-glycerol 3-phosphate (MNXM66; chebi:57597), C3H7O6P, charge -2, SMILES O=P([O-])([O-])OC[C@H](O)CO

The same reaction in each source database:
- ModelSEED rxn39273 (sn-glycerol 3-phosphate:quinone oxidoreductase): Glycerol-3-phosphate + C15602 = Glycerone-phosphate + p-Hydroquinone
